MNXR173733: ferredoxin:thioredoxin disulfide oxidoreductase

Reaction: 2 a reduced ferredoxin [iron-sulfur] cluster + H(+) + trdox = 2 an oxidized ferredoxin [iron-sulfur] cluster + Thioredoxin
Mass and charge balanced.
Compounds:
- a reduced ferredoxin [iron-sulfur] cluster (MNXM169; metacycM:Reduced-ferredoxins), Fe2S2*8, charge 1, SMILES [*][*][Fe+2]1([*][*])[S-2][Fe+3]([*][*])([*][*])[S-2]1
- H(+) (MNXM1; mnx:PROTON), H, charge 1, SMILES [H+]
- trdox (MNXM729079; seedM:cpd11420), C10H13N4O4S2*4, charge 1, SMILES [*][NH2+][C@H]1CSSC[C@@H](C([*])=O)NC(=O)[C@H]([*])NC(=O)[C@H]([*])NC1=O
- an oxidized ferredoxin [iron-sulfur] cluster (MNXM178; metacycM:Oxidized-ferredoxins), Fe2S2*8, charge 2, SMILES [*][*][Fe+3]1([*][*])[S-2][Fe+3]([*][*])([*][*])[S-2]1
- Thioredoxin (MNXM741334; keggC:C00342), C10H14N4O4S2*4, charge 0, SMILES [*]N[C@@H](CS)C(=O)N[C@@H]([*])C(=O)N[C@@H]([*])C(=O)N[C@@H](CS)C([*])=O
EC numbers: 1.8.7.2 (ferredoxin:thioredoxin reductase)

The same reaction in each source database:
- ModelSEED rxn16344 (ferredoxin:thioredoxin disulfide oxidoreductase; R09502): 2 H+ + trdox + 2 Reducedferredoxin = trdrd + 2 Oxidizedferredoxin
